Leukotriene receptors

Organism: Homo sapiens
Source: Reactome R-HSA-391906

Parent pathway: Eicosanoid ligand-binding receptors

Leukotriene receptors bind leukotriene ligands. There are four types of receptor in humans; two for leukotriene B4 and two for cysteinyl leukotrienes (Brink C et al, 2003).
References, PMID: 12615958

Steps (the source gives no order; links and order are inferred where one step's product is used by another):

Reaction 1: CYSLTR1 binds CYSLTR1 antagonists
Cysteinyl leukotriene receptor 1 (CYSLTR1) is a GPCR through which leukotriene D4 mediates bronchoconstriction. CYSLTR1 antagonists work by antagonising the effects of proinflammatory leukotrienes (such as LTC4, LTD4 and LTE4), resulting in decreased inflammation and decreased hyperresponsiveness of airways to immune challenges (Capra et al. 1998, Snyder & Fleisch 1989, Wendell et al. 2020). The CYSLTR1 antagonists listed here comprise approved (montelukast, pranlukast and zafirlukast) and investigational drugs used in asthma therapy.
Equation: CYSLTR1 [plasma membrane] + CYSLTR1 antagonists [extracellular region] → CYSLTR1:CYSLTR1 antagonists [plasma membrane]
Where:
  CYSLTR1 antagonists = any of montelukast, zafirlukast, pranlukast, pobilukast, iralukast, verlukast, sulukast, triple modulator 10, MK-571, SR2640, BAYu9773
  montelukast = montelukast [Guide to Pharmacology:3340]
  zafirlukast = zafirlukast [Guide to Pharmacology:3322]
  pranlukast = pranlukast [Guide to Pharmacology:3634]
  pobilukast = pobilukast [Guide to Pharmacology:3334]
  iralukast = iralukast [Guide to Pharmacology:5861]
  verlukast = verlukast [Guide to Pharmacology:6193]
  sulukast = sulukast [Guide to Pharmacology:3327]
  triple modulator 10 = triple modulator 10 [Guide to Pharmacology:10002]
  MK-571 = MK-571 [Guide to Pharmacology:10346]
  SR2640 = SR2640 [Guide to Pharmacology:3329]
  BAYu9773 = BAYu9773 [Guide to Pharmacology:3381]
  CYSLTR1:CYSLTR1 antagonists = complex of CYSLTR1, CYSLTR1 antagonists
References, PMID: 31767622, 9504401, 2543269
Next: step 2

Reaction 2: CYSLTR1 binds LTC4,LTD4,LTE4
The cysteinyl-leukotrienes are potent smooth muscle contractile agents mediating bronchoconstriction. Examples are LTC4, LTD4 and LTE4. There are two human cysteinyl-leukotriene receptors, CYSLTR1 (Lynch et al. 1999) and CYSLTR2. They mediate their effects via coupling to the G protein alpha q/11 subunit (Sarau et al. 1999).
Equation: LTC4,LTD4,LTE4 [extracellular region] + CYSLTR1 [plasma membrane] → CYSLTR1:LTC4,LTD4,LTE4 [plasma membrane]
Negative regulators: CYSLTR1:CYSLTR1 antagonists [plasma membrane]
Where:
  LTC4,LTD4,LTE4 = any of LTC4, LTD4, LTE4
  LTC4 = leukotriene C4(2-)
  LTD4 = leukotriene D4(1-)
  LTE4 = leukotriene E4(1-)
  CYSLTR1:LTC4,LTD4,LTE4 = complex of LTC4,LTD4,LTE4, CYSLTR1
References, PMID: 10462554, 10391245

Reaction 3: CYSLT2 binds LTC4,LTD4,LTE4
The cysteinyl-leukotrienes are potent smooth muscle contractile agents mediating bronchoconstriction. Examples are LTC4, LTD4 and LTE4. There are two human cysteinyl-leukotriene receptors, CYSLTR1 and CYSLTR2 (Heise et al. 2000). They mediate their effects via coupling to the G protein alpha q/11 subunit (Sarau et al. 1999).
Equation: CYSLTR2 [plasma membrane] + LTC4,LTD4,LTE4 [extracellular region] → CYSLTR2:LTC4,LTD4,LTE4 [plasma membrane]
Where:
  CYSLTR2:LTC4,LTD4,LTE4 = complex of CYSLTR2, LTC4,LTD4,LTE4
References, PMID: 10462554, 10851239

Reaction 4: BLT receptors can bind LTB4
The dihydroxy-leukotriene, leukotriene B4 (LTB4) stimulates neutrophil chemotaxis and secretion. Chemotaxis, the principal effects of LTB4 and related dihydroxy-acids on leukocytes, occurs via activation of BLT (1 and 2) receptors (Yokomizo T et al, 1997; Yokozimo T et al, 2000). BLT2 is expressed ubiquitously, in contrast to BLT1, which is expressed predominantly in leukocytes. These receptors mediate their actions by coupling to G protein alpha q/11 subunits (McLeish KR et al, 1989) which activate a phosphatidylinositol-calcium second messenger system.
Equation: LTB4R,LTB4R2 [plasma membrane] + LTB4 [extracellular region] → LTB4R,LTB4R2:LTB [plasma membrane]
Where:
  LTB4R,LTB4R2 = any of LTB4R, LTB4R2
  LTB4 = leukotriene B4(1-)
  LTB4R,LTB4R2:LTB = complex of LTB4R,LTB4R2, LTB4
References, PMID: 2548477, 9177352, 10934230

Reaction 5: UDP/CysLT receptor can bind cysteinyl leukotrienes
In general, nucleotides and cysteinyl-leukotrienes (CysLTs) are unrelated signaling molecules inducing multiple effects via separate G-protein-coupled receptors: the purinoceptors and CysLT receptors. However, GPR17, an orphan receptor at intermediate phylogenetic position between P2Y and CysLT receptors, is specifically activated by both families of endogenous ligands. The orphan receptor GRR17 has been identified as a dual uracil nucleotide/cysteinyl-leukotriene receptor (Ciana P et al, 2006). Here, the ligands cys-LTs bind with the receptor and their effects are mediated by coupling to the G protein alpha i subunit (Ciana P et al, 2006).
Equation: GPR17 [plasma membrane] + LTC4,LTD4,LTE4 [extracellular region] → GPR17:Cysteinyl leukotrienes [plasma membrane]
Where:
  GPR17:Cysteinyl leukotrienes = complex of GPR17, LTC4,LTD4,LTE4
References, PMID: 16990797

Members (5): CYSLTR1, CYSLTR2, GPR17, LTB4R, LTB4R2